Automatic matches of the figure's words to Homo sapiens gene names (unchecked): LMO2, ETS1, CBFA2T3, TAL1, NOTCH1, RUNX1, GATA2
Automatic matches of the figure's words to Mus musculus gene names (unchecked): Gf1, Lmo2, Ets1, Cbfa2t3, Tal1, Notch1, Runx1, Gata2

Caption: The genetic regulatory network predicted by the Extended Forward Search Algorithm with 11 genes and 41 non-linear terms (NLTs) (14 isolated NLTs excluded) after edges deletion test, which is related to the fate determination of erythrocyte pathway: regulatory network for hematopoietic stem cells differentiate to megakaryocyte-erythroid progenitors. The network is visualized by Cytoscape software.
Paper: A non-linear reverse-engineering method for inferring genetic regulatory networks. Siyuan Wu, et al. PeerJ. 2020;8:e9065. PMC7195839, F3
Pathway figure: Non-linear reverse-engineering method for inferring genetic regulatory networks
